PABPC3: innate immunity interactions
Curated in InnateDB. Organism: Homo sapiens.

- Ubiquitination reaction involving PABPC3 and UBB (ubiquitination reaction). ubiquitinase assay, T cell, T-lymphocyte cell line, PMID 24816145
- ZC3H3 interacts with PABPC3 (physical association). anti bait coimmunoprecipitation, epithelial cell, embryonic kidney cell line, PMID 26186194